SPIN3 (Homo sapiens): relations recorded in Comparative Toxicogenomics Database
Pathway Commons computed the links between genes from records about chemicals. Many just mean that two genes share a chemical or a treatment in the cited papers.

SPIN3 has its expression controlled by NOG [PMID 27188386]; TP53 [PMID 19946333].
SPIN3 has its state changed by AQP7 [PMID 11972053, 32406909]; AQP9 [PMID 11972053, 19341753, 32406909]; AS3MT [PMID 28537708, 32406909]; CTSL [PMID 23968587, 32406909]; GSTO1 [PMID 16930657, 32406909]; PNP [PMID 12928150, 19248796, 32406909]; SLCO1B1 [PMID 16479312, 32406909].
SPIN3 is affected by 2,3,7,8-tetrachlorodibenzodioxine [PMID 20106945, 21632981]; Resveratrol [PMID 23557933]; arsenite(3-) [PMID 32406909]; benzo[a]pyrene [PMID 20106945, 21632981, 27901495]; butanal [PMID 26079696]; dorsomorphin [PMID 27188386]; entinostat [PMID 27188386]; methylmercury chloride [PMID 28001369]; p-chloromercuribenzoic acid [PMID 26272509, 27188386]; phenylmercury acetate [PMID 26272509, 27188386]; quercetin [PMID 21632981]; silicon dioxide [PMID 25895662]; sodium arsenite [PMID 34032870]; sunitinib [PMID 31533062]; tunicamycin [PMID 22378314]; valproic acid [PMID 23179753, 24383497, 24935251, 25979313, 26272509, 27188386].
SPIN3 is in a complex with G3BP1.